Organism: Homo sapiens

Regulation collected from pathway and interaction resources:
- AR (Androgen receptor) regulates transcription of [this gene product] [HTRIdb; PMID 20610535]
- Binding partners, no direction known: MYCBP [HPRD, IntAct, Lit-BM-17; PMID 12223483]

Intercellular roles and location: intracellular

Target: CFAP91
Identifier: Q7Z4T9
Protein name: Cilia- and flagella-associated protein 91